MNXR102459: Phosphatidylethanolamine transport via ABC system (n-C18:1, periplasm)

Reaction: H(+) [side 1] + Phosphatidylethanolamine (dioctadec-11-enoyl, n-C18:1) [side 2] + ADP [side 1] + phosphate [side 1] = Phosphatidylethanolamine (dioctadec-11-enoyl, n-C18:1) [side 1] + ATP [side 1] + H2O [side 1]
Mass and charge balanced. Transport between compartments.
Compounds:
- H(+) (MNXM1; mnx:PROTON), H, charge 1, SMILES [H+]
- Phosphatidylethanolamine (dioctadec-11-enoyl, n-C18:1) (MNXM2150; biggM:pe181), C41H78NO8P, charge 0, SMILES CCCCCCC=CCCCCCCCCCC(=O)OCC(COP(=O)([O-])OCC[NH3+])OC(=O)CCCCCCCCCC=CCCCCCC
- ADP (MNXM40333; chebi:456216), C10H12N5O10P2, charge -3, SMILES NC1=NC=NC2=C1N=CN2[C@@H]1O[C@H](COP(=O)([O-])OP(=O)([O-])[O-])[C@@H](O)[C@H]1O
- phosphate (MNXM9; chebi:43474), HO4P, charge -2, SMILES [H]OP(=O)([O-])[O-]
- ATP (MNXM3; chebi:30616), C10H12N5O13P3, charge -4, SMILES NC1=NC=NC2=C1N=CN2[C@@H]1O[C@H](COP(=O)([O-])OP(=O)([O-])OP(=O)([O-])[O-])[C@@H](O)[C@H]1O
- H2O (WATER; mnx:WATER), H2O, charge 0, SMILES [H]O[H]

The same reaction in each source database:
- BiGG PE181abcpp (Phosphatidylethanolamine transport via ABC system (n-C18:1, periplasm)): ADP C10H12N5O10P2 [cytosol] + H+ [cytosol] + Phosphate [cytosol] + Phosphatidylethanolamine (dioctadec-11-enoyl, n-C18:1) [periplasm] = ATP C10H12N5O13P3 [cytosol] + H2O H2O [cytosol] + Phosphatidylethanolamine (dioctadec-11-enoyl, n-C18:1) [cytosol]
